A KEGG ortholog group

Reactions catalysed:
  ATP + L-Glutamate <=> ADP + L-Glutamyl 5-phosphate (R00239)
  L-Glutamate 5-semialdehyde + Orthophosphate + NADP+ <=> L-Glutamyl 5-phosphate + NADPH + H+ (R03313)

Pathways:
  Arginine and proline metabolism (map00330)
  Metabolic pathways (map01100)
  Biosynthesis of secondary metabolites (map01110)
  Biosynthesis of amino acids (map01230)

Modules:
  Proline biosynthesis, glutamate => proline (M00015)

Diseases:
  Hereditary spastic paraplegia (H00266)
  Cutis laxa (H00557)
  Secondary hyperammonemia (H01400)

Functional classification:
  Enzymes > 1. Oxidoreductases > 1.2  Acting on the aldehyde or oxo group of donors > 1.2.1  With NAD+ or NADP+ as acceptor > 1.2.1.41  glutamate-5-semialdehyde dehydrogenase
  Enzymes > 2. Transferases > 2.7  Transferring phosphorus-containing groups > 2.7.2  Phosphotransferases with a carboxy group as acceptor > 2.7.2.11  glutamate 5-kinase

This ortholog is delta-1-pyrroline-5-carboxylate synthetase.
KEGG ortholog K12657
Symbol: ALDH18A1, P5CS
EC: 2.7.2.11, 1.2.1.41

Genes in model organisms:
  Homo sapiens (human): ALDH18A1
  Mus musculus (house mouse): Aldh18a1
  Drosophila melanogaster (fruit fly): P5CS
  Caenorhabditis elegans (nematode): alh-13
  Arabidopsis thaliana (thale cress): P5CS1, P5CS2
  Rattus norvegicus (rat): Aldh18a1
  Danio rerio (zebrafish): aldh18a1
  Oryza sativa japonica (Japanese rice): OsJ_04075, P5CS1

Cross-references:
  GO: 0004349 0004350

References:
  Baumgartner MR et al. Hyperammonemia with reduced ornithine, citrulline, arginine and proline: a new inborn error caused by a mutation in the gene encoding delta(1)-pyrroline-5-carboxylate synthase. Hum Mol Genet 9:2853-8 (2000) doi:10.1093/hmg/9.19.2853
  Hu CA et al. Molecular enzymology of mammalian Delta1-pyrroline-5-carboxylate synthase. Alternative splice donor utilization generates isoforms with different sensitivity to ornithine inhibition. J Biol Chem 274:6754-62 (1999) doi:10.1074/jbc.274.10.6754
